EC 2.7.3.2: creatine kinase (BRENDA) (part 4 of 9)
Reaction: ATP + Creatine = ADP + phosphocreatine
Subunits in Oryctolagus cuniculus: dimer [Blum 1983, Herasymowych 1978, Tang 2003, Guo 2003]; overview on isoforms [Ventura-Clapier 1998]; the isozymes form monomers upon freeze-drying due to loss of subunit interactions [Guo 2003]; dimer (2 * 47000, about, recombinant wild-type enzyme and recombinant mutant enzymes D209A and R151A, SDS-PAGE) [Cox 2003]; monomer (1 * 47000, about, recombinant mutant enzymes D209A, R147A, and R147A/R151A, SDS-PAGE) [Cox 2003]; dimerization is no prerequisite for activity but is required for stability and quarternary structure, subunit interface structure and interacting side chains of Glu17, Tyr19, sp53, Gln57, Asp61, Asp209, Arg147, and Arg151, overview [Cox 2003]; dimer (2 * 40000-44000, mature cytosolic isozymes) [McLeish 2005]; structure-function analysis, the monomeric enzyme is active, the subunits act independently [McLeish 2005]; octamer (8 * 40000-44000, mature mitochondrial isozymes, can dissociate to dimers dependent on conditions) [McLeish 2005]; dimer muscle creatine kinase is only enzymatically active as a dimer [Awama 2007]; mutants L110D, L115D, L121D are faster on SDS-PAGE than wild-type protein [He 2007]; tertiary structure of oxidized form of enzyme is more easily disturbed than reduced form. The oxidized form, unlike reduced form, cannot interact with the M-line protein myomesin and therefore might have no role in muscle contraction. Oxidized creatine kinase can be rapidly ubiquitinated by muscle ring finger protein I and may be substrate of the ATP-ubiquitin-proteasome pathway [Zhao 2007]; study on adsorption of creatine kinase onto silicon wafers. At pH 4, enzyme monomers in solution adsorb, forming a very thin layer indicating creatine kinase unfolding. At pH 6.8, the adsorbed layer is composed of a mixture of enzyme dimers in native structure and film thickness is increased. At pH 9, creatine kinase dimers form monolayers with the higest thickness. In comparison to free enzyme in solution, adsorbed enzyme presents a shift of the optimal pH value from 6.8 toward alkaline pH [Pancera 2006]; homodimer (2 * 43000, using NMR chemical-shift perturbation and relaxation experiments designed to study the active site 320s flexible loop of muscle creatine kinase it is shown that each subunit can bind substrates independently) [Riviere 2012]; dimer (dual active-site cysteine 283 residues, spectral observations localized at the active-site cysteines indicate an intrinsic, dynamic asymmetry between the two subunits that exists already in the apo form of the dimeric creatine kinase enzyme, rather than being induced by the substrate. Unmodified and Cys283-modified enzymes are investigated in the apo and transition state analogue forms of the enzyme. The narrow and invariant S-H vibrational bands report a homogeneous environment for the unmodified active-site cysteines, indicating that their thiols are hydrogen bonded to the same H-bond acceptor in the presence and absence of the substrate. The S-H peak persists at all physiologically relevant pH's, indicating that Cys283 is protonated at all pH's relevant to enzymatic activity. The S-H hydrogen bond acceptor is a single, long-resident water molecule and the role of the conserved yet catalytically unnecessary thiol may be to dynamically rigidify that part of the active site through specific H-bonding to water. The asymmetric and broad CN stretching bands from the CN-modified Cys283 suggest an asymmetric structure in the apo form of the enzyme in which there is a dynamic exchange between spectral subpopulations associated with water-exposed and water-excluded probe environments, homogeneous orientation of the SCN probe group in the active site. Molecular dynamics simulations, overview) [Londergan 2015]
Molecular weight in Oryctolagus cuniculus: overview [Wyss 1992]; structural properties, sulfhydryl groups [Madelian 1977]; 42000 Da (recombinant mutant R147A, analytical ultracentrifugation) [Cox 2003]; 45000 Da (recombinant mutant R147A/R151A, gel filtration and analytical ultracentrifugation) [Cox 2003]; 46000 Da (recombinant mutant R147A, gel filtration) [Cox 2003]; 47000 Da (1 * 47000, about, recombinant mutant enzymes D209A, R147A, and R147A/R151A, SDS-PAGE) [Cox 2003]; 47000 Da (2 * 47000, about, recombinant wild-type enzyme and recombinant mutant enzymes D209A and R151A, SDS-PAGE) [Cox 2003]; 67000 Da (recombinant mutant R151A, analytical ultracentrifugation) [Cox 2003]; 71000 Da (recombinant mutant D209A, analytical ultracentrifugation) [Cox 2003]; 74000 Da (recombinant mutant D209A, gel filtration) [Cox 2003]; 81000 Da (recombinant mutant R151A, gel filtration) [Cox 2003]; 85000 Da (recombinant wild-type enzyme, gel filtration) [Cox 2003]; 86000 Da (recombinant wild-type enzyme, analytical ultracentrifugation) [Cox 2003]; 82600 Da (cytosolic muscle isozyme, gel filtration) [McLeish 2005]; 43000 Da (monomer) [Riviere 2012]; 86000 Da (homodimer) [Riviere 2012]
pH optimum in Oryctolagus cuniculus: 6-7 (synthesis of ATP) [Wyss 1992]; 7.5-9 (synthesis of phosphocreatine) [Wyss 1992]; 8.7 (synthesis of phosphocreatine) [Blum 1983]; 9 (assay at) [Tang 2003, Cox 2003, Jourden 2005]; 7-9 (assay at) [McLeish 2005]; in comparison to free enzyme in solution, enzyme adsorbed onto silicon wafers presents a shift of the optimal pH value toward alkaline pH [Pancera 2006]; 6.8 (native enzyme in solution) [Pancera 2006]
Temperature optimum in Oryctolagus cuniculus: 25 °C (assay at) [Tang 2003]; 30 °C (assay at) [Cox 2003, Jourden 2005]
Temperature range in Oryctolagus cuniculus: the hydrophobicity of enzyme residue 268 affects the biochemical properties of enzyme RM-CK at low temperatures [Wu 2014]
pI in Oryctolagus cuniculus: mitochondrial enzymes, overview [Wyss 1992]; the mitochondrial isozymes, a ubiquitous MiU-CK and a sarcomeric MiS-CK differ in their pI and are therefore also termed the acidic and basic isozymes [McLeish 2005]
pH stability in Oryctolagus cuniculus: comparison of various enzymes of various sources [Keutel 1972]
Thermal stability in Oryctolagus cuniculus: comparison of various enzymes of various sources [Keutel 1972]; temperature stability profile of the isozymes CK-MM, CK-BB, and CK-MB, overview [Guo 2003]; 37 °C (inactivation of recombinant mutant R147A/R151A) [Cox 2003]; 40-43 °C (inactivation of recombinant mutant R151A) [Cox 2003]; 41 °C (inactivation of recombinant mutant R147A) [Cox 2003]; 53-55 °C (inactivation of recombinant wild-type enzyme) [Cox 2003]; 45 °C (mutant G73A, inactivation) [Zhao 2006]; 48 °C (wild-type, stable up to 48°C, mutant V75A, inactivation) [Zhao 2006]; 58 °C (wild-type, inactivation) [Zhao 2006]; 51.9 °C (melting temperature of mutant L110D) [He 2007]; 52.3 °C (melting temperature of wild-type) [He 2007]; 52.9 °C (melting temperature of mutant L121D) [He 2007]; 53.6 °C (melting temperature of mutant L115D) [He 2007]
Stability in Oryctolagus cuniculus: isozyme CK-MM is more stable against unfolding by urea up to 3 M, while isozymes CK-BB and CK-MB unfold at lower urea concentrations of 2 M, at 25°C and pH 8.0 [Guo 2003]; when incubated with 0.8 M guanidine hydrochloride, MM-CK accumulates as a monomeric molten globule which totally lost its enzymatic activity [Awama 2007]; the activity of the 3-(4-chloro-6-p-glyoxal-phenoxy-1,3,5-triazinylamino)-7-(dimethylamino)-2-methylphenazine-labeled creatine kinase is found to be about 40% of that of the native creatine kinase, which supports that the modified arginine residue by 3-(4-chloro-6-p-glyoxal-phenoxy-1,3,5-triazinylamino)-7-(dimethylamino)-2-methylphenazine is at the active site [Wang 2008]; in the presence of cryoprotectant (sucrose or trehalose), the activities of wild-type and mutant RM-CK enzymes with a hydrophobic residue at 268 are higher, and the effect is more profound at pH 8.0 [Wu 2014]
Storage in Oryctolagus cuniculus: -17°C, inactivation in presence of chloride or nitrate [Madelian 1977]; freeze drying leads to oxidation of isozyme CK-BB and rearrangement of isozyme CK-MB [Guo 2003]
Oxidation stability in Oryctolagus cuniculus: freeze drying leads to oxidation of isozyme CK-BB [Guo 2003]
Crystal structure in Oryctolagus cuniculus: overview: electron microscopy, X-ray crystallography [Wyss 1992]; muscle isoform [Rao 1998]; crystal structure analysis of muscle cytosolic isozyme [McLeish 2005]; structure of mutant R134K in a transition-state analogue complex. The functional enzyme dimer shows significant structural asymmetry with one monomer in a closed conformation with the active site occupied by the transition-state analogue components craetine, MgADP and nitrate. The other monomer has the two loops that control access to the active site in an open conformation and only MgADP is bound [Ohren 2007]; NMR screening of inhibitors docked to the crystal structure of enzyme. A phenylfuroic acid may enter into a pocket adjacent to the nucleotide binding site [Bretonnet 2007]; crystals of the mutant G268N are successfully raised to study the fine structural change around the active site. Results show that one residue mutation in can cause the mutant G268N to exhibit cold-adapted enzyme properties comparable to those of Cyprinus carpio M1-creatine kinase [Wu 2011]
Cloning in Oryctolagus cuniculus: overexpression of soluble wild-type and mutant enzymes in Escherichia coli strain BL21(DE3), triple mutant enzyme R147A/R151A/D209A is expressed as insoluble, aggregated protein [Cox 2003]; expression of soluble wild-type and mutant enzymes in Escherichia coli strain BL21(DE3) [Jourden 2005]; expression of soluble monomeric or dimeric mutants [McLeish 2005]
Purification in Oryctolagus cuniculus: overview [Wyss 1992]; recombinant wild-type and mutant enzymes from Escherichia coli strain Bl21(DE3) [Cox 2003, Jourden 2005]; recombinant soluble monomeric or dimeric mutant enzymes by affinity chromatography, native enzyme from skeletal muscle, at high ionic strength, low temperature, and by fractionation with ethanol, or by affinity and ion exchange chromatography [McLeish 2005]; DEAE Sepharose column chromatography and Sephadex G-200 gel filtration [Mu 2010, Lue 2009]
Renaturation in Oryctolagus cuniculus: reactivation of 5,5'-dithiobis-(2-nitrobenzoic acid)-modified enzyme by excess of dithiothreitol, kinetics [Yang 1998]; enzyme, inactivated due to unfolding after treatment with lactic acid, refolds in presence of NaCl [Tang 2003]; freeze drying leads to rearrangement of isozyme CK-MB after dissociation of the subunits [Guo 2003]; inhibition of enzyme by sodium barbital may be reveresed by dilution [Shi 2006]; study on enzyme aggregation and reassociation in presence of sodium dodecyl sulfate-cyclodextrin. Aggregation does not occur at concentrations below 0.002 mM or temperature below 17°C. Trapping of monomeric creatine kinase variants such as thiol residue modified enzyme, sodium dodecyl sulfate binding enzyme, cyclodextrin treated enzyme, or dithiothreitol treated enzyme. Reassociation in presence of sodium dodecly sulfate-cyclodextrin follows first-order kinetics [Zou 2007]; study on refolding of creatine kinase after denaturation with guanidine hydrochloride. Mixed macromolecular crowding agents, e.g. CT DNA and Ficoll 70, are more favorable and can reflect the physiological environment more accurately than single crowding agents [Du 2006]
Application in Oryctolagus cuniculus: medicine (possible roles in pathology) [Wyss 1992]; biotechnology (stability of immobilized enzyme) [Rudge 1984]
Names used in Oryctolagus cuniculus: ATP-creatine transphosphorylase [McLeish 2005]; CK [McLeish 2005]; the enzyme is a member of the phosphagen (guanidino) kinase family [McLeish 2005]; MM-CK [Awama 2007]; ATP: creatine N-phosphotransferase [Mu 2010]; brain type creatine kinase [Mu 2010]; CK-BB [Mu 2010, Lue 2009]; BB-type creatine kinase [Li 2009]; MM-type creatine kinase [Li 2009]; brain creatine kinase [Lue 2009]; creatinine kinase [Wu 2011]; muscle creatine kinase [Riviere 2012, Londergan 2015]; CK MM [Londergan 2015]; RM-CK [Wu 2014]; CK-MM [Cheng 2020]; muscle-type creatine kinase [Cheng 2020]

Protein in Rattus norvegicus: studied in [Wyss 1992, Blum 1983, Kumar 1983, Saks 1977, Saks 1975, Miura 2003, Buist 1999, Gregor 1999, Ventura-Clapier 1998, Gregor 2003, Gellerich 1998, Assis 2007, Meyer 2006, Zanette 2007, Zugno 2007, Ren 2008, Tonin 2009, Pacheco 2009, Lepper 2009, Yerlykina 2010, de Andrade 2012, Grings 2018]; 21-day-old Wistar rats [Pilla 2003]; treatment with single injection or for one week with daily injection of saline or L-Arg plus Nomega-nitro-L-arginine methyl ester or alpha-tocopherol plus ascorbic acid [Delwing 2007]; Wistar [Rech 2008, Di-Pietro 2008]; Ckb (P07335) (B-type creatine kinase; gene Ckb) [Schlattner 2016]
Reaction and mechanism in Rattus norvegicus: ATP + creatine = ADP + phosphocreatine (mitochondrial enzymes, mechanism, overview) [Wyss 1992]; ATP + creatine = ADP + phosphocreatine (enzyme is functionally coupled to ouabain-inhibited (Na+,K+)-ATPase) [Saks 1977]; ATP + creatine = ADP + phosphocreatine (kinetic model of reaction) [Saks 1975]
Natural substrates and products in Rattus norvegicus: ATP + creatine <=> ADP + phosphocreatine (physiological roles: 1. buffering of ADP/ATP ratio, 2. transport of high-energy phosphates from sites of ATP production to sites of ATP consumption) [Wyss 1992]; ATP + creatine <=> ADP + phosphocreatine (coupled to (Na+,K+)ATPase system) [Saks 1977]; ATP + creatine -> ADP + phosphocreatine (overview on physiological roles) [Ventura-Clapier 1998]; ATP + creatine <=> ADP + phosphocreatine (key enzyme of energy homeostasis) [Pilla 2003]; enzyme inhibition, e.g. by branched chain alpha-amino acids, might contribute to the brain damage maple syrup urine disease MSUD [Pilla 2003]; ADP re-cycling accomplished by mitochondrial creatine kinase regulates reactive oxygen species generation, particularly in high glucose concentrations. Key role of enzyme as a preventive antioxidant against oxidative stress [Meyer 2006]; ATP + creatine <=> ADP + phosphocreatine [Schlattner 2016, Grings 2018]; synaptical vesicle protein VAMP2/3 and membrane protein and JWA are BCK interaction partners, by Y2H assays. VAMP3 interacts with both, wild-type BCK and truncated DELTABCK mutant. The common and characteristic SNARE domain of VAMPs (amino acids 14-74 in VAMP3) is not sufficient for BCK interaction. JWA and VAMP both link BCK to energy-requiring intracellular vesicle transport [Schlattner 2016]; ADP + phosphocreatine <=> ATP + creatine [Grings 2018]
Substrates and products in Rattus norvegicus: ATP + creatine <=> ADP + creatine phosphate [Wyss 1992]; ATP + creatine <=> ADP + creatine phosphate (ATP required as MgATP2-) [Blum 1983, Saks 1975]; ATP + creatine -> ADP + creatine phosphate [Kumar 1983, Saks 1977, Tonin 2009, Pacheco 2009, Lepper 2009]; ADP + phosphocreatine <=> ATP + creatine [Saks 1975]; ATP + creatine <=> ADP + creatine phosphate (Mg-complexes of ATP and ADP are the true substrates for the mitochondrial enzymes) [Saks 1975]; ATP + creatine <=> ADP + phosphocreatine [Saks 1975, Pilla 2003]; ATP undergoes substrate channelling between enzyme and myosin ATPase [Gregor 2003]; ADP + phosphocreatine -> ATP + creatine [Rech 2008, Di-Pietro 2008, de Andrade 2012]
Cofactors in Rattus norvegicus: ADP [Pilla 2003, Schlattner 2016]; ATP [Pilla 2003, Tonin 2009, Pacheco 2009, Lepper 2009, Schlattner 2016, Grings 2018]
Metals and ions in Rattus norvegicus: Mg2+ (required as MgATP) [Blum 1983, Saks 1975]; Mg2+ (required, regulatory effect of Mg2+-concentration) [Saks 1975]; Mg2+ [Pilla 2003]; Mg2+ (required) [Schlattner 2016]
Activators (+) in Rattus norvegicus: aripiprazole (activation of enzyme in striatum and cerebral cortex after chronic administration at 10 or 20 mg/kg. No effect on enzyme in hippocampus, cerebellum and prefrontal cortex) [Assis 2007]; olanzapine (activation of enzyme in striatum after chronic administration at 10 mg/kg) [Assis 2007]; ADP (activation of creatine kinase and induction of a state 3-like respiration in isolated brain mitochondria, and prevention of H2O2 production obeys the steady-state kinetics of the enzyme to phosphorylate creatine) [Meyer 2006]; ATP (activation of creatine kinase and induction of a state 3-like respiration in isolated brain mitochondria, and prevention of H2O2 production obeys the steady-state kinetics of the enzyme to phosphorylate creatine) [Meyer 2006]; Creatine (activation of creatine kinase and induction of a state 3-like respiration in isolated brain mitochondria, and prevention of H2O2 production obeys the steady-state kinetics of the enzyme to phosphorylate creatine) [Meyer 2006]; trans-[RuCl2(3,4-pyridinedicarboxylic acid)4] (administration at 180.7 micromol/kg, increase of creatine kinase activity in hippocampus, striatum, cerebral cortex and heart, but not in skeletal muscle. No effect on enzyme in vitro) [Zanette 2007]; trans-[RuCl2(3,5-pyridinedicarboxylic acid)4] (administration at 180.7 micromol/kg, increase of creatine kinase activity in hippocampus, striatum, cerebral cortex and heart, but not in skeletal muscle. No effect on enzyme in vitro) [Zanette 2007]
Inhibitors (-) in Rattus norvegicus: iodoacetic acid [Kumar 1983]; N-ethylmaleimide [Kumar 1983]; p-hydroxymercuribenzoate [Kumar 1983]; catechin [Miura 2003]; luteolin [Miura 2003]; quercetin (mechanism, role of radicals) [Miura 2003]; taxifolin [Miura 2003]; 4-hydroxymercuribenzoic acid [Pilla 2003, Grings 2018]; L-isoleucine (branched chain alpha-amino acids bind at the active site, competitive inhibition mechanism against substrates phosphocreatine and ADP, inhibition kinetics) [Pilla 2003]; L-leucine (branched chain alpha-amino acids bind at the active site, competitive inhibition mechanism against substrates phosphocreatine and ADP, inhibition kinetics) [Pilla 2003]; L-valine (branched chain alpha-amino acids bind at the active site, competitive inhibition mechanism against substrates phosphocreatine and ADP, inhibition kinetics) [Pilla 2003]; clozapine (inhibition of enzyme in cerebellum and prefrontal cortex after chronic administration) [Assis 2007]; haloperidol, no effect on enzyme. Aripiprazole, no effect on enzyme in hippocampus, cerebellum and prefrontal cortex [Assis 2007]; no effect: trans-[RuCl2(4-pyridinecarboxylic acid)4] [Zanette 2007]; trans-[RuCl2(3-pyridinecarboxylic acid)4] (administration at 180.7 micromol/kg, inhibition of creatine kinase activity in hippocampus, striatum, cerebral cortex, heart and skeletal muscle. No effect on enzyme in vitro) [Zanette 2007]; L-arginine (treatment with single injection or for one week with daily injection of saline or L-Arg plus Nomega-nitro-L-arginine methyl ester or alpha-tocopherol plus ascorbic acid. Total and cytosolic creatine kinase activities are significantly inhibitied by L-arginine adminstration, mitochondrial enzyme activity is not affected. simultaneous injection of Nomega-nitro-L-arginine methyl ester and alpha-tocopherol plus ascorbic acid prevent inhibition) [Delwing 2007]; Guanidinoacetate (vitamins E and C prevent the effects of intrastriatal administration of guanidinoacetate on the inhibition of creatine kinase) [Zugno 2007]; iodoacetamide [Ren 2008]; cystine (inhibits creatine kinase activity possibly by oxidation of the sulfhydryl groups of the enzyme. Considering that creatine kinase like other thiol-containing enzymes, is crucial for energy homeostasis and antioxidant defenses, the enzymes inhibition caused by cystine released from lysosomes could be one of the mechanisms of tissue damage in patients with cystinosis) [Rech 2008]; cystine dimethylester [Rech 2008]; L-lysine (total and cytosolic creatine kinase activities are significantly inhibited by L-lysine, in contrast to the mitochondrial isoform which is not affected, the inhibitory effect of L-lysine on total creatine kinase activity is totally prevented by reduced glutathione) [Tonin 2009]
Inhibitors (-) in Rattus norvegicus: acetaminophen (inhibits creatine kinase in cerebellum and hippocampus, the administration of N-acetylcysteine plus deferoxamine reverses the inhibition of creatine kinase activity) [Pacheco 2009]; carbon tetrachloride (inhibits creatine kinase activity in cerebellum, the administration of N-acetylcysteine plus deferoxamine reverses the inhibition of creatine kinase activity) [Pacheco 2009]; cysteamine, glutathione, and sodium acetate does not affect cytosolic and mitochondrial creatine kinase activity [Lepper 2009]; Pb2+ (lead inhibits in vitro the cytosolic and mitochondrial creatine kinase activity at 0.2 mM and that this inhibition is prevented by addition cysteamine to the assay at 0.1 mM and 0.5 mM final concentration) [Lepper 2009]; (2Z)-3-butyl-1-phenyl-2-(phenyltellanyl)oct-2-en-1-one (organotellurium inhibits creatine kinase activity by two different mechanisms: competition with ADP and oxidation of critical sulfhydryl groups for the functioning of the enzyme) [de Andrade 2012]; thiosulfate (0.5 mM thiosulfate administration decreases the enzyme activity 30 min after administration. Thiosulfate also decreases the activity of the enzyme in vitro in striatum of rats, which is prevented by the thiol reducing agents dithiothreitol, the antioxidants glutathione, melatonin, trolox, and lipoic acid; thiosulfate (1 M) inhibits creatine kinase activity in rat striatum via thiol group oxidation is prevented by the thiol reducing agents dithiothreitol GSH, melatonin, trolox and lipoic acid) [Grings 2018]

References:
[Wyss 1992] Wyss, M.; Smeitink, J.; Wevers, R.A.; Wallimann, T. Mitochondrial creatine kinase: a key enzyme of aerobic energy metabolism (1992), Biochim. Biophys. Acta, 1102, 119-166.
[Rudge 1984] Rudge, J.; Bickerstaff, G.F. Thermal stability of immobilized creatine kinase (1984), Biochem. Soc. Trans., 12, 311-313.
[Blum 1983] Blum, H.E.; Deus, B.; Gerok, W. Mitochondrial creatine kinase from human heart muscle: purification and characterization of the crystallized isoenzyme (1983), J. Biochem., 94, 1247-1257.
[Kumar 1983] Kumar, S.A.; O'Connor, D.L.; Seeger, J.I.; Beach, T.A. Purification and characterization of creatine kinase, an estrogen-induced uterine protein (IP) from immature rats (1983), Biochem. Biophys. Res. Commun., 111, 156-165.
[Herasymowych 1978] Herasymowych, O.S.; Mani, R.S.; Kay, C.M. Isolation, purification and characterization of creatine kinase from bovine cardiac muscle (1978), Biochim. Biophys. Acta, 534, 38-47.
[Saks 1977] Saks, V.A.; Lipina, N.V.; Sharov, V.G.; Smirnov, V.N.; Chazov, E.; Grosse, R. The localization of the MM isozyme of creatine phosphokinase on the surface membrane of myocardial cells and its functional coupling to ouabain-inhibited (Na+, K+)-ATPase (1977), Biochim. Biophys. Acta, 465, 550-558.
[Madelian 1977] Madelian, V.; Warren, W.A. Properties of a structurally and functionally altered form of creatine kinase produced in solutions containing chloride and nitrate (1977), Arch. Biochem. Biophys., 184, 103-110.
[Saks 1975] Saks, V.A.; Chernousova, G.B.; Gukovsky, D.E.; Smirnov, V.N.; Chazov, E.I. Studies of energy transport in heart cells. Mitochondrial isoenzyme of creatine phosphokinase: kinetic properties and regulatory action of Mg2+ ions (1975), Eur. J. Biochem., 57, 273-290.
[Keutel 1972] Keutel, H.J.; Okabe, K.; Jacobs, H.K.; Ziter, F.; Maland, L.; Kuby, S.A. Studies on adenosine triphosphate transphosphorylases. XI. Isolation of the crystalline adenosine triphosphate-creatine transphosphorylases from the muscle and brain of man, calf, and rabbit; and a preparation of their enzymatically active hybrids (1972), Arch. Biochem. Biophys., 150, 648-678.
[Miura 2003] Miura, T.; Muraoka, S.; Fujimoto, Y. Inactivation of creatine kinase induced by quercetin with horseradish peroxidase and hydrogen peroxide pro-oxidative and anti-oxidative actions of quercetin (2003), Food Chem. Toxicol., 41, 759-765.
[Buist 1999] Buist, R.; Kroeker, S.; Peeling, J. Temperature dependence of the creatine kinase reaction measured in rat brain in vivo by 31P NMR saturation transfer (1999), Can. J. Chem., 77, 1887-1891.
[Gregor 1999] Gregor, M.; Mejsnar, J.; Janovska, A.; Zurmanova, J.; Benada, O.; Mejsnarova, B. Creatine kinase reaction in skinned rat psoas muscle fibers and their myofibrils (1999), Physiol. Res., 48, 27-35.
[Ventura-Clapier 1998] Ventura-Clapier, R.; Kuznetsov, A.; Veksler, V.; Boehm, E.; Anflous, K. Functional coupling of creatine kinases in muscles: species and tissue specificity (1998), Mol. Cell. Biochem., 184, 231-247.
[Yang 1998] Yang, Y.; Zhou, H.M. Reactivation kinetics of 5,5'-dithiobis-(2-nitrobenzoic acid)-modified creatine kinase reactivated by dithiothreitol (1998), Biochim. Biophys. Acta, 1388, 190-198.
[Gregor 2003] Gregor, M.; Janovska, A.; Stefl, B.; Zurmanova, J.; Mejsnar, J. Substrate channelling in a creatine kinase system of rat skeletal muscle under various pH conditions (2003), Exp. Physiol., 88, 1-6.
[Gellerich 1998] Gellerich, F.N.; Laterveer, F.D.; Korzeniewski, B.; Zierz, S.; Nicolay, K. Dextran strongly increases the Michaelis constants of oxidative phosphorylation and of mitochondrial creatine kinase in heart mitochondria (1998), Eur. J. Biochem., 254, 172-180.
[Rao 1998] Rao, J.K.; Bujacz, G.; Wlodawer, A. Crystal structure of rabbit muscle creatine kinase (1998), FEBS Lett., 439, 133-137.
[Tang 2003] Tang, H.M.; Ou, W.B.; Zhou, H.M. Effects of lactic acid and NaCl on creatine kinase from rabbit muscle (2003), Biochem. Cell Biol., 81, 1-7.
[Guo 2003] Guo, Z.; Wang, Z.; Wang, X. Studies on the stability of creatine kinase isozymes (2003), Biochem. Cell Biol., 81, 9-16.
[Cox 2003] Cox, J.M.; Davis, C.A.; Chan, C.; Jourden, M.J.; Jorjorian, A.D.; Brym, M.J.; Snider, M.J.; Borders, C.L., Jr.; Edmiston, P.L. Generation of an active monomer of rabbit muscle creatine kinase by site-directed mutagenesis: the effect of quaternary structure on catalysis and stability (2003), Biochemistry, 42, 1863-1871.
[Jourden 2005] Jourden, M.J.; Geiss, P.R.; Thomenius, M.J.; Horst, L.A.; Barty, M.M.; Brym, M.J.; Mulligan, G.B.; Almeida, R.M.; Kersteen, B.A.; Myers, N.R.; Snider, M.J.; Borders, C.L., Jr.; Edmiston, P.L. Transition state stabilization by six arginines clustered in the active site of creatine kinase (2005), Biochim. Biophys. Acta, 1751, 178-183.
[McLeish 2005] McLeish, M.; Kenyon, G. Relating structure to mechanism in creatine kinase (2005), Crit. Rev. Biochem. Mol. Biol., 40, 1-20.
[Pilla 2003] Pilla, C.; Cardozo, R.F.; Dornelles, P.K.; Dutra-Filho, C.S.; Wyse, A.T.; Wajner, M.; Wannmacher, C.M. Kinetic studies on the inhibition of creatine kinase activity by branched-chain alpha-amino acids in the brain cortex of rats (2003), Int. J. Dev. Neurosci., 21, 145-151.
[Ohren 2007] Ohren, J.F.; Kundracik, M.L.; Borders, C.L.; Edmiston, P.; Viola, R.E. Structural asymmetry and intersubunit communication in muscle creatine kinase (2007), Acta Crystallogr. Sect. D, 63, 381-389.
[Awama 2007] Awama, A.M.; Mazon, H.; Vial, C.; Marcillat, O. Despite its high similarity with monomeric arginine kinase, muscle creatine kinase is only enzymatically active as a dimer (2007), Arch. Biochem. Biophys., 458, 158-166.
[Assis 2007] Assis, L.C.; Scaini, G.; Di-Pietro, P.B.; Castro, A.A.; Comim, C.M.; Streck, E.L.; Quevedo, J. Effect of antipsychotics on creatine kinase activity in rat brain (2007), Basic Clin. Pharmacol. Toxicol., 101, 315-319.
[Shi 2006] Shi, F.; Zhao, T.J.; He, H.W.; Li, J.; Zeng, X.G.; Zhou, H.M.; Wu, P. Sodium barbital is a slow reversible inactivator of rabbit-muscle creatine kinase (2006), Biochem. Cell Biol., 84, 142-147.
[Zhao 2006] Zhao, T.J.; Feng, S.; Wang, Y.L.; Liu, Y.; Luo, X.C.; Zhou, H.M.; Yan, Y.B. Impact of intra-subunit domain-domain interactions on creatine kinase activity and stability (2006), FEBS Lett., 580, 3835-3840.
[He 2007] He, H.W.; Feng, S.; Pang, M.; Zhou, H.M.; Yan, Y.B. Role of the linker between the N- and C-terminal domains in the stability and folding of rabbit muscle creatine kinase (2007), Int. J. Biochem. Cell Biol., 39, 1816-1827.
[Meyer 2006] Meyer, L.E.; Machado, L.B.; Santiago, A.P.; da-Silva, W.S.; De Felice, F.G.; Holub, O.; Oliveira, M.F.; Galina, A. Mitochondrial creatine kinase activity prevents reactive oxygen species generation: antioxidant role of mitochondrial kinase-dependent ADP re-cycling activity (2006), J. Biol. Chem., 281, 37361-37371.
[Zhao 2007] Zhao, T.J.; Yan, Y.B.; Liu, Y.; Zhou, H.M. The generation of the oxidized form of creatine kinase is a negative regulation on muscle creatine kinase (2007), J. Biol. Chem., 282, 12022-12029.
[Zou 2007] Zou, H.; Yu, Z.; Wang, Y.; Yang, J.; Zhou, H.; Meng, F.; Park, Y. Monomeric creatine kinase aggregation and sodium dodecyl sulfate-cyclodextrin assisted refolding (2007), J. Biomol. Struct. Dyn., 24, 359-367.
[Zanette 2007] Zanette, F.; Victor, E.G.; Scaini, G.; Di-Pietro, P.B.; Cardoso, D.C.; Cristiano, M.P.; Dal-Pizzol, F.; Paula, M.M.; Streck, E.L. Modulation of creatine kinase activity by ruthenium complexes (2007), J. Inorg. Biochem., 101, 267-273.
[Bretonnet 2007] Bretonnet, A.S.; Jochum, A.; Walker, O.; Krimm, I.; Goekjian, P.; Marcillat, O.; Lancelin, J.M. NMR screening applied to the fragment-based generation of inhibitors of creatine kinase exploiting a new interaction proximate to the ATP binding site (2007), J. Med. Chem., 50, 1865-1875.
[Du 2006] Du, F.; Zhou, Z.; Mo, Z.Y.; Shi, J.Z.; Chen, J.; Liang, Y. Mixed macromolecular crowding accelerates the refolding of rabbit muscle creatine kinase: implications for protein folding in physiological environments (2006), J. Mol. Biol., 364, 469-482.
[Pancera 2006] Pancera, S.M.; Gliemann, H.; Schimmel, T.; Petri, D.F. Effect of pH on the adsorption and activity of creatine phosphokinase (2006), J. Phys. Chem. B, 110, 2674-2680.
[Delwing 2007] Delwing, D.; Cornelio, A.R.; Wajner, M.; Wannmacher, C.M.; Wyse, A.T. Arginine administration reduces creatine kinase activity in rat cerebellum (2007), Metab. Brain Dis., 22, 13-23.
[Zugno 2007] Zugno, A.I.; Scherer, E.B.; Mattos, C.; Ribeiro, C.A.; Wannmacher, C.M.; Wajner, M.; Wyse, A.T. Evidence that the inhibitory effects of guanidinoacetate on the activities of the respiratory chain, Na+,K+-ATPase and creatine kinase can be differentially prevented by taurine and vitamins E and C dministration in rat striatum in vivo (2007), Biochim. Biophys. Acta, 1772, 563-569.
[Ren 2008] Ren, J.; Davidoff, A.J.; Ingwall, J.S. Creatine kinase inhibitor iodoacetamide antagonizes calcium-stimulated intropy in cardiomyocytes (2008), Clin. Exp. Pharmacol. Physiol., 36, 141-145.
[Rech 2008] Rech, V.C.; Feksa, L.R.; Fleck, R.M.; Athaydes, G.A.; Dornelles, P.K.; Rodrigues-Junior, V.; Wannmacher, C.M. Cysteamine prevents inhibition of thiol-containing enzymes caused by cystine or cystine dimethylester loading in rat brain cortex (2008), Metab. Brain Dis., 23, 133-145.
[Di-Pietro 2008] Di-Pietro, P.B.; Dias, M.L.; Scaini, G.; Burigo, M.; Constantino, L.; Machado, R.A.; Dal-Pizzol, F.; Streck, E.L. Inhibition of brain creatine kinase activity after renal ischemia is attenuated by N-acetylcysteine and deferoxamine administration (2008), Neurosci. Lett., 434, 139-143.
[Mu 2010] Mu, H.; Lue, Z.R.; Park, D.; Kim, B.C.; Bhak, J.; Zou, F.; Yang, J.M.; Li, S.; Park, Y.D.; Zou, H.C.; Zhou, H.M. Kinetics of Zn2+-induced brain type creatine kinase unfolding and aggregation (2010), Appl. Biochem. Biotechnol., 160, 1309-1320.
[Wang 2008] Wang, S.; Wang, X.; Shi, W.; Wang, K.; Ma, H. Detection of local polarity and conformational changes at the active site of rabbit muscle creatine kinase with a new arginine-specific fluorescent probe (2008), Biochim. Biophys. Acta, 1784, 415-422.
[Li 2009] Li, P.; Zhang, S.; Fan, C. COMMD6 from amphioxus Branchiostoma belcheri (BbCOMMD6) interacts with creatine kinase and inhibits its activity (2009), Int. J. Biochem. Cell Biol., 41, 2459-2465.
[Lue 2009] Lue, Z.R.; Zou, H.C.; Park, S.J.; Park, D.; Shi, L.; Oh, S.H.; Park, Y.D.; Bhak, J.; Zou, F. The effects of acrylamide on brain creatine kinase: inhibition kinetics and computational docking simulation (2009), Int. J. Biol. Macromol., 44, 128-132.
[Tonin 2009] Tonin, A.M.; Ferreira, G.C.; Schuck, P.F.; Viegas, C.M.; Zanatta, A.; Leipnitz, G.; Seminotti, B.; Duvall Wannmacher, C.M.; Wajner, M. Inhibition of creatine kinase activity by lysine in rat cerebral cortex (2009), Metab. Brain Dis., 24, 349-360.
[Pacheco 2009] Pacheco, G.S.; Panatto, J.P.; Fagundes, D.A.; Scaini, G.; Bassani, C.; Jeremias, I.C.; Rezin, G.T.; Constantino, L.; Dal-Pizzol, F.; Streck, E.L. Brain creatine kinase activity is inhibited after hepatic failure induced by carbon tetrachloride or acetaminophen (2009), Metab. Brain Dis., 24, 383-394.
[Lepper 2009] Lepper, T.W.; Oliveira, E.; Koch, G.D.; Berlese, D.B.; Feksa, L.R. Lead inhibits in vitro creatine kinase and pyruvate kinase activity in brain cortex of rats (2009), Toxicol. In Vitro, 24, 1045-1051.
[Yerlykina 2010] Yerlykina, E.I.; Sergeeva, T.F. Enzymatic characteristics of creatine kinase system under conditions of cerebral circulatory disorders (2010), Bull. Exp. Biol. Med., 149, 14-17.
[Wu 2011] Wu, C.L.; Li, Y.H.; Lin, H.C.; Yeh, Y.H.; Yan, H.Y.; Hsiao, C.D.; Hui, C.F.; Wu, J.L. Activity and function of rabbit muscle-specific creatine kinase at low temperature by mutation at gly268 to asn268 (2011), Comp. Biochem. Physiol. B, 158, 189-198.
[Riviere 2012] Riviere, G.; Hologne, M.; Marcillat, O.; Lancelin, J.M. Dynamical properties of the loop 320s of substrate-free and substrate-bound muscle creatine kinase by NMR: evidence for independent subunits (2012), FEBS J., 279, 2863-2875.
[de Andrade 2012] de Andrade, R.B.; Gemelli, T.; Guerra, R.B.; Funchal, C.; Wannmacher, C.M. Kinetic studies on the inhibition of creatine kinase activity by 3-butyl-1-phenyl-2-(phenyltelluro)oct-en-1-one in the cerebral cortex of rats (2012), Food Chem. Toxicol., 50, 3468-3474.
[Schlattner 2016] Schlattner, U.; Klaus, A.; Ramirez Rios, S.; Guzun, R.; Kay, L.; Tokarska-Schlattner, M. Cellular compartmentation of energy metabolism: creatine kinase microcompartments and recruitment of B-type creatine kinase to specific subcellular sites (2016), Amino Acids, 48, 1751-1774.
[Londergan 2015] Londergan, C.H.; Baskin, R.; Bischak, C.G.; Hoffman, K.W.; Snead, D.M.; Reynoso, C. Dynamic asymmetry and the role of the conserved active-site thiol in rabbit muscle creatine kinase (2015), Biochemistry, 54, 83-95.
[Wu 2014] Wu, C.L.; Li, B.Y.; Wu, J.L.; Hui, C.F. The activity of carp muscle-specific creatine kinase at low temperature is enhanced by decreased hydrophobicity of residue 268 (2014), Physiol. Biochem. Zool., 87, 507-516.
[Cheng 2020] Cheng, Y.; Li, R.; Lin, Z.; Chen, F.; Dai, J.; Zhu, Z.; Chen, L.; Zhao, Y. Structure-activity relationship analysis of dammarane-type natural products as muscle-type creatine kinase activators (2020), Bioorg. Med. Chem. Lett., 30, 127364 .
[Grings 2018] Grings, M.; Parmeggiani, B.; Moura, A.P.; de Moura Alvorcem, L.; Wyse, A.T.S.; Wajner, M.; Leipnitz, G. Evidence that thiosulfate inhibits creatine kinase activity in rat striatum via thiol group oxidation (2018), Neurotox. Res., 34, 693-705 .